MIBiG BGC0002094: B-ethynylserine

Organism: Streptomyces cattleya NRRL 8057 = DSM 46488 (NCBI taxon 1003195)
Biosynthetic class: other
Locus: FQ859184.1, positions 1125448-1132417. Evidence linking the locus to the compound: Heterologous expression
Annotation: completeness unknown, quality questionable, entry retired (Duplicate of BGC0001994).

Compounds
- B-ethynylserine

Genes, in cluster order
- SCAT_p1044 (CCB72068.1; 297 aa, - strand): Integral membrane protein DUF6. predicted role: transport
- SCAT_p1045 (CCB72069.1; 465 aa, + strand): conserved protein of unknown function. predicted role: biosynthetic, additional; domains ATP-grasp_3
- SCAT_p1046 (CCB72070.1; 511 aa, - strand): putative Cys/Met metabolism pyridoxal-phosphate-dependent protein. predicted role: biosynthetic, additional
- SCAT_p1047 (CCB72071.1; 257 aa, - strand): protein of unknown function
- arpA (SCAT_p1048, CCB72072.1; 252 aa, - strand): ArpA protein
- SCAT_p1049 (CCB72073.1; 268 aa, + strand): conserved protein of unknown function

References: PMID 30867596

See also: BGC0001994